Organism: Homo sapiens
Source: CORUM
Cell line: NCI-H441 cells
Purification: affinity chromatography technology; molecular sieving
Reference: PMID 8577704

Subunits (1):
- TXNRD1 (thioredoxin reductase 1): Thioredoxin reductase 1, cytoplasmic; 2 copies

Complex: TXNRD1 homodimer
Thioredoxin reductases (TrxRs) are enzymes classified within the pyridine nucleotide-disulfide oxidoreductase family, responsible for the reduction of thioredoxin (Trx). The TrxR-Trx system constitutes a principal antioxidant mechanism that regulates cellular redox homeostasis.
Functions: cell redox homeostasis
Drugs: Using enzyme activity experiments in human breast MCF-7 cancer cells, it was shown that arsenic trioxide inhibits the activity of the TXNRD1 homodimer (PMID: 17640917).
